# Doxycycline (USP)
KEGG drug D00307
Also called: Doxycycline hydrate; Monodox (TN); Oracea (TN); Vibramycin (TN)

[Properties]
  Formula: C22H24N2O8. H2O
  Exact mass: 462.1638
  Mol weight: 462.45

[Efficacy]
  Antibacterial, Protein biosynthesis inhibitor

[Diseases]
  Rocky Mountain spotted fever
  Typhus fever
  Q fever
  Rickettsialpox
  Lymphogranuloma venereum
  Psittacosis
  Trachoma
  Relapsing fever
  Chancroid
  Plague
  Tularemia
  Cholera
  Campylobacter fetus infections
  Brucellosis
  Bartonellosis
  Granuloma inguinale
  Anthrax
  Gonorrhea
  Syphilis
  Yaws
  Listeriosis
  Vincent's infection
  Actinomycosis
  Amebiasis
  Severe acne

[Targets]
  30S ribosomal subunit

[Pathways of the targets]
  Ribosome (ko03010)

[Class]
  Antibacterial
  DG01197  Tetracycline antibiotic

[Products]
  DOXYCYCLINE (A-S Medication Solutions), DOXYCYCLINE (A-S Medication Solutions), DOXYCYCLINE (A-S Medication Solutions), DOXYCYCLINE (A-S Medication Solutions), DOXYCYCLINE (Alembic Pharmaceuticals Limited), DOXYCYCLINE (Alembic Pharmaceuticals Limited), DOXYCYCLINE (Alembic Pharmaceuticals), DOXYCYCLINE (Alembic Pharmaceuticals), DOXYCYCLINE (American Health Packaging), DOXYCYCLINE (American Health Packaging), DOXYCYCLINE (Apotex Corp.), DOXYCYCLINE (AvKARE), DOXYCYCLINE (AvPAK), DOXYCYCLINE (Bryant Ranch Prepack), DOXYCYCLINE (Bryant Ranch Prepack), DOXYCYCLINE (Bryant Ranch Prepack), DOXYCYCLINE (Bryant Ranch Prepack), DOXYCYCLINE (Bryant Ranch Prepack), DOXYCYCLINE (Chartwell Governmental & Specialty RX), DOXYCYCLINE (Chartwell RX LLC), DOXYCYCLINE (Chartwell RX), DOXYCYCLINE (Direct_Rx), DOXYCYCLINE (Dr.Reddys Laboratories), DOXYCYCLINE (Golden State Medical Supply), DOXYCYCLINE (Heritage Pharmaceuticals Inc. d/b/a Avet Pharmaceuticals), DOXYCYCLINE (Lannett Company), DOXYCYCLINE (Lupin Pharmaceuticals), DOXYCYCLINE (Lupin Pharmaceuticals), DOXYCYCLINE (Lupin Pharmaceuticals), DOXYCYCLINE (Lupin Pharmaceuticals), DOXYCYCLINE (Mayne Pharma), DOXYCYCLINE (Medsource Pharmaceuticals), DOXYCYCLINE (Northwind Pharmaceuticals), DOXYCYCLINE (Northwind Pharmaceuticals), DOXYCYCLINE (NuCare Pharmaceuticals), DOXYCYCLINE (NuCare Pharmaceuticals), DOXYCYCLINE (PD-Rx Pharmaceuticals), DOXYCYCLINE (PD-Rx Pharmaceuticals), DOXYCYCLINE (Preferred Pharmaceuticals), DOXYCYCLINE (Proficient Rx LP), DOXYCYCLINE (Proficient Rx LP), DOXYCYCLINE (Proficient Rx LP), DOXYCYCLINE (Proficient Rx LP), DOXYCYCLINE (Proficient Rx LP), DOXYCYCLINE (Quality Care Products), DOXYCYCLINE (REMEDYREPACK), DOXYCYCLINE (RedPharm Drug), DOXYCYCLINE (RedPharm Drug), DOXYCYCLINE (RedPharm Drug), DOXYCYCLINE (Redpharm Drug), DOXYCYCLINE (Strides Pharma Science Limited), DOXYCYCLINE (Strides Pharma Science Limited), DOXYCYCLINE (Strides Pharma Science Limited), DOXYCYCLINE (Sun Pharmaceutical Industries), DOXYCYCLINE (Sun Pharmaceutical Industries), DOXYCYCLINE (Zydus Lifesciences Limited), DOXYCYCLINE (Zydus Lifesciences Limited), DOXYCYCLINE (Zydus Pharmaceuticals USA), DOXYCYCLINE (Zydus Pharmaceuticals USA), DOXYCYCLINE HYCLATE (Amneal Pharmaceuticals NY LLC), DOXYCYCLINE HYCLATE (REMEDYREPACK), DOXYCYCLINE MONOHYDRATE (Advanced Rx Pharmacy of Tennessee), DOXYCYCLINE MONOHYDRATE (Chartwell RX), DOXYCYCLINE MONOHYDRATE (Direct_Rx)

[Classification]
  Anatomical Therapeutic Chemical (ATC) classification > A ALIMENTARY TRACT AND METABOLISM > A01 STOMATOLOGICAL PREPARATIONS > A01A STOMATOLOGICAL PREPARATIONS > A01AB Antiinfectives and antiseptics for local oral treatment > A01AB22 Doxycycline
  Anatomical Therapeutic Chemical (ATC) classification > J ANTIINFECTIVES FOR SYSTEMIC USE > J01 ANTIBACTERIALS FOR SYSTEMIC USE > J01A TETRACYCLINES > J01AA Tetracyclines > J01AA02 Doxycycline
  USP drug classification > Antibacterials > Tetracyclines > Doxycycline
  USP drug classification > Dental and Oral Agents > Doxycycline
  Drug groups > Antibacterial > DG01197  Tetracycline antibiotic > DG00008  Doxycycline
  Drug classes > Antibacterial > DG01197  Tetracycline antibiotic
  Antimicrobials > Antibacterials > Protein biosynthesis inhibitor > Tetracycline

[Comment]
  ATC code: A01AB22 J01AA02
  Chemical structure group: DG00008
  Product (DG00008): D00307<US> D02129<JP/US>

[Cross-references]
  CAS: 17086-28-1
  PubChem: 7847373
  LigandBox: D00307
  NIKKAJI: J243.853D
